glucomannan 4-beta-mannosyltransferase
EC 2.4.1.32
Class: Transferases > Glycosyltransferases > Hexosyltransferases
Systematic name: GDP-mannose:glucomannan 4-beta-D-mannosyltransferase
Also called: GDP-man-beta-mannan manosyltransferase; glucomannan-synthase; GDPmannose:glucomannan 1,4-beta-D-mannosyltransferase; GDP-mannose:glucomannan 1,4-beta-D-mannosyltransferase

[Reaction]
- GDP-mannose + (glucomannan)n = GDP + (glucomannan)n+1

[Reactions in KEGG]
- GDP-mannose + Glucomannan <=> GDP + Glucomannan longer by one mannose unit (R03829)

[Substrates]
- GDP-mannose; (glucomannan)n

[Products]
- GDP; (glucomannan)n+1

[Orthologs]
- beta-mannan synthase (CSLA, K13680): Arabidopsis CSLA03, CSLA10, CSLA07, CSLA14, ATCSLA15, CSLA01, ATCSLA09, CSLA11, CSLA02

[History]
- EC 2.4.1.32 created 1972

[References]
- Elbein AD. Biosynthesis of a cell wall glucomannan in mung bean seedlings. J Biol Chem 244:1608-16 (1969) PMID:4304230
